MNXR201594: reaction in the MetaNetX namespace

Reaction: 6-(N-acetyl-alpha-D-glucosaminyl)-(1-octadecanoyl,2-(9Z)-octadecenoyl-sn-glycero-3-phospho)-1D-myo-inositol (MNXM1377179) [side 1] = 6-(N-acetyl-alpha-D-glucosaminyl)-(1-octadecanoyl,2-(9Z)-octadecenoyl-sn-glycero-3-phospho)-1D-myo-inositol (MNXM1377179) [side 2]
Mass and charge balanced. Transport between compartments.

The same reaction in each source database:
- Rhea 71499: 6-(N-acetyl-alpha-D-glucosaminyl)-(1-octadecanoyl,2-(9Z)-octadecenoyl-sn-glycero-3-phospho)-1D-myo-inositol(in) = 6-(N-acetyl-alpha-D-glucosaminyl)-(1-octadecanoyl,2-(9Z)-octadecenoyl-sn-glycero-3-phospho)-1D-myo-inositol(out)
